Hemodynamic and Neuropathological Analysis in Rats with Aluminum Trichloride-Induced Alzheimer's Disease
Hemodynamic and Neuropathological Analysis in Rats with Aluminum Trichloride-Induced Alzheimer's Disease. Szu-Ming Chen, et al. PLoS One. 2013;8(12):e82561. PMC3869709, F9

An increase of Aβ plaques induces oxidative stress and, thus, increases the WBV and reduces the CBF and OTE. Moreover, rats with AlCl3-induced AD exhibit a high concentration of plasma fibrinogen, which increases erythrocyte aggregation, plasma viscosity, and WBV. In contrast, Aβ plaques increase and deposit in the neurons of the hippocampus and cortex, increasing the activity of AChE and reducing the levels of NAA and Cr. The sustained neurovascular uncoupling ultimately results in cognitive decline.
